MVA1, Hydroxymethylglutaryl-CoA synthase (Arabidopsis thaliana)
============================================================

Lipid-related gene in the LIPID MAPS Proteome Database (LMP010492). Gene ID 826788. UniProt P54873.

Synonyms: EMB2778; EMBRYO DEFECTIVE 2778; FKP1; FLAKY POLLEN 1; HMG-COA SYNTHASE; HMGS; HYDROXYMETHYLGLUTARYL-COA SYNTHASE; MVA1; T26M18.30; T26M18_30
Alternate names: Hydroxymethylglutaryl-CoA synthase
EC Number: 2.3.3.10
Summary: Encodes a protein with hydroxymethylglutaryl-CoA synthase activity which was characterized by phenotypical complementation of the S. cerevisiae mutant.
Catalytic Activity: Acetyl-CoA + H(2)O + acetoacetyl-CoA = (S)-3- hydroxy-3-methylglutaryl-CoA + CoA. {ECO:0000255 PROSITE- ProRule:PRU10116, ECO:0000269 PubMed:8566777}.
Disruption Phenotype: Defect in pollen adhesion to the stigma resulting in male sterility under normal growth conditions. {ECO:0000269 PubMed:20484369}.
Function: This enzyme condenses acetyl-CoA with acetoacetyl-CoA to form HMG-CoA, which is the substrate for HMG-CoA reductase. Devoided of acetoacetyl-CoA thiolase (AACT) activity. Required for the development of both tapetosomes and elaioplasts in tapetal cells and for pollen viability during pollen tube elongation. {ECO:0000269 PubMed:20484369}.
Pathway: Metabolic intermediate biosynthesis; (R)-mevalonate biosynthesis; (R)-mevalonate from acetyl-CoA: step 2/3.
Similarity: Belongs to the HMG-CoA synthase family. {ECO:0000305}.
Tissue Specificity: Highly expressed in flower buds, pollen grains and anthers in the tapetal cells, at an intermediate levels in roots and weakly in leaves. {ECO:0000269 PubMed:20484369}.
KEGG pathways: Terpenoid backbone biosynthesis
Reactome pathways: Activation of gene expression by SREBF (SREBP); Cholesterol biosynthesis
GO function: hydroxymethylglutaryl-CoA synthase activity (IGI)
GO process: isopentenyl diphosphate biosynthetic process, mevalonate pathway (TAS); sterol biosynthetic process (IEA)
GO component: cytosol (IDA); plasmodesma (IDA)
Domains: Hydroxymethylglutaryl-CoA synthase, eukaryotic; Hydroxymethylglutaryl-coenzyme A synthase C-terminal domain; Hydroxymethylglutaryl-coenzyme A synthase, N-terminal; Hydroxymethylglutaryl-coenzyme A synthase, active site; Thiolase-like; Thiolase-like, subgroup